# Transferred to 2.4.3.4
EC 2.4.99.4
Class: Transferases > Glycosyltransferases > Transferring other glycosyl groups

## Reactions in KEGG
* CMP-N-acetylneuraminate + D-Galactosyl-N-acetyl-D-galactosaminyl-(N-acetylneuraminyl)-D-galactosyl-D-glucosylceramide <=> CMP + N-Acetylneuraminyl-D-galactosyl-N-acetyl-D-galactosaminyl-(N-acetylneuraminyl)-D-galactosyl-D-glucosylceramide (R04648)
* CMP-N-acetylneuraminate + GM1 <=> CMP + GD1a (R05942)

## Comment
* Transferred entry: beta-galactoside alpha-2,3-sialyltransferase. Now EC 2.4.3.4, beta-galactoside alpha-2,3-sialyltransferase

## History
* EC 2.4.99.4 created 1984, modified 1986, deleted 2022
